Category: Reticulon;Unknown_function
Organism: Homo sapiens
Source: Almen2009, classes

Members (4):
RTN1, RTN2, RTN3, RTN4